alpha-methylstyrol
Homo sapiens, Comparative Toxicogenomics Database, MeSH C017915

Interactions in context:
- alpha-methylstyrol binds to and results in increased activity of ESR1 protein (PMID 27633901)
- alpha-methylstyrol binds to and results in decreased activity of PGR protein (PMID 27633901)
